ERG9, bifunctional farnesyl-diphosphate farnesyltransferase/squalene synthase (Saccharomyces cerevisiae S288c)
============================================================

Lipid-related gene in the LIPID MAPS Proteome Database (LMP006955). Gene ID 856597. UniProt P29704.

Synonyms: -
EC Number: 2.5.1.21
Catalytic Activity: 2 farnesyl diphosphate + NAD(P)H = squalene + 2 diphosphate + NAD(P)(+).
Cofactor: Name=Mg(2+); Xref=ChEBI:CHEBI:18420; Evidence= ;
Cofactor: Name=Mg(2+); Xref=ChEBI:CHEBI:18420; Evidence={ECO:0000269 PubMed:8323279};
Function: Catalyzes the condensation of 2 two farnesyl pyrophosphate moieties to form squalene. It is the first committed enzyme of the sterol biosynthesis pathway. Required for the biosynthesis of ergosterol. May also have a regulatory role regulating the flux of isoprene intermediates through the sterol pathway. Squalene synthase is crucial for balancing the incorporation of farnesyl diphosphate (FPP) into sterol and nonsterol isoprene synthesis. ERG9 is also essential for cell growth in yeast. {ECO:0000269 PubMed:1807826, ECO:0000269 PubMed:2068081, ECO:0000269 PubMed:8323279}.
Pathway: Terpene metabolism; lanosterol biosynthesis; lanosterol from farnesyl diphosphate: step 1/3.
Similarity: Belongs to the phytoene/squalene synthase family
Similarity: Belongs to the phytoene/squalene synthase family. {ECO:0000305}.
Subcellular Location: Endoplasmic reticulum membrane; Multi-pass membrane protein. Microsome.
KEGG pathways: Biosynthesis of secondary metabolites; Metabolic pathways; Sesquiterpenoid and triterpenoid biosynthesis; Steroid biosynthesis
BioCyc pathways: epoxysqualene biosynthesis; superpathway of ergosterol biosynthesis; superpathway of ergosterol biosynthesis I
Reactome pathways: Cholesterol biosynthesis; Metabolism; Metabolism of lipids and lipoproteins
GO function: farnesyl-diphosphate farnesyltransferase activity (IDA); oxidoreductase activity (IEA); squalene synthase activity (IDA)
GO process: ergosterol biosynthetic process (IMP); isoprenoid biosynthetic process (IEA)
GO component: endoplasmic reticulum (IEA); integral component of membrane (IDA)
Domains: Farnesyl-diphosphate farnesyltransferase; Isoprenoid synthase domain; Squalene/phytoene synthase; Squalene/phytoene synthase, conserved site